EC 1.14.11.62: trans-4-coumaroyl-CoA 2-hydroxylase (BRENDA)
Class: Oxidoreductases > Acting on paired donors, with incorporation or reduction of molecular oxygen > With 2-oxoglutarate as one donor, and incorporation of one atom of oxygen into each donor
Synonyms: C2'H, CYP98A22, Diox4
MetaCyc pathways: coumarins biosynthesis (engineered); umbelliferone biosynthesis

Protein:
- H9LJF9 (bifunctional enzyme, catalyzes the activities of EC 1.14.11.61 and EC 1.14.11.62 with equal activities); Ruta graveolens [Vialart 2012]

Natural substrates and products:
- no substrates: cinnamic acid, caffeic acid, p-coumaric acid, ferulic acid, cinnamoyl-CoA, caffeoyl-CoA; Ruta graveolens [Vialart 2012]
- trans-4-coumaroyl-CoA + 2-oxoglutarate + O2 -> 2,4-dihydroxycinnamoyl-CoA + succinate + CO2; Ruta graveolens [Vialart 2012]
- trans-feruloyl-CoA + 2-oxoglutarate + O2 -> trans-6-hydroxyferuloyl-CoA + succinate + CO2 (reaction of EC 1.14.11.61); Ruta graveolens [Vialart 2012]

Inhibitors (-):
- psoralen; Ruta graveolens [Vialart 2012]

Ki:
- 0.111 mM for psoralen (pH 7.2, 30°C); Ruta graveolens [Vialart 2012]

KM:
- 0.05 mM for trans-feruloyl-CoA (pH 7.2, 30°C); Ruta graveolens [Vialart 2012]

kcat/KM:
- 0.014 mM-1 s-1 for trans-feruloyl-CoA (pH 7.2, 30°C); Ruta graveolens [Vialart 2012]

Expression:
- up-regulated (in leaf and petiole, expression is induced by UV light); Ruta graveolens [Vialart 2012]

Source tissue:
- leaf (expression is induced by UV light); Ruta graveolens [Vialart 2012]
- petiole (expression is induced by UV light); Ruta graveolens [Vialart 2012]
- root; Ruta graveolens [Vialart 2012]
- stem; Ruta graveolens [Vialart 2012]

Cloning:
- expression in Escherichia coli and Nicotiana benthamiana; Ruta graveolens [Vialart 2012]

Names used:
- CYP98A22; Ruta graveolens [Vialart 2012]

References:
[Vialart 2012] Vialart, G.; Hehn, A.; Olry, A.; Ito, K.; Krieger, C.; Larbat, R.; Paris, C.; Shimizu, B.; Sugimoto, Y.; Mizutani, M.; Bourgaud, F. A 2-oxoglutarate-dependent dioxygenase from Ruta graveolens L. Exhibits p-coumaroyl CoA 2-hydroxylase activity (C2H) A missing step in the synthesis of umbelliferone in plants (2012), Plant J., 70, 460-470 .